alpha-humulene synthase
EC 4.2.3.104
Class: Lyases > Carbon-oxygen lyases > Acting on phosphates
Systematic name: (2E,6E)-farnesyl-diphosphate diphosphate-lyase (alpha-humulene-forming)
Also called: ZSS1

## Reaction
* (2E,6E)-farnesyl diphosphate = alpha-humulene + diphosphate

## Reactions in KEGG
* trans,trans-Farnesyl diphosphate <=> Humulene + Diphosphate (R08373)

## Substrates
* (2E,6E)-farnesyl diphosphate

## Products
* alpha-humulene; diphosphate

## Pathways
* Sesquiterpenoid and triterpenoid biosynthesis (map00909)

## Comment
* The enzyme from Zingiber zerumbet, shampoo ginger, also gives traces of beta-caryophyllene.

## Orthologs
* alpha-humulene/beta-caryophyllene synthase (TPS21, K14184): Arabidopsis TPS21

## History
* EC 4.2.3.104 created 2012

## References
* Yu F et al. Molecular cloning and functional characterization of alpha-humulene synthase, a possible key enzyme of zerumbone biosynthesis in shampoo ginger (Zingiber zerumbet Smith). Planta 227:1291-9 (2008) PMID:18273640
